# PNMT+SLC18A1
Organism: Homo sapiens

Receptors in cell-cell communication lists:
ADRA1A (Alpha-1A adrenergic receptor): listed by CellChatDB v2, OmniPath ligrecextra; Adrenaline signalling; non-protein signaling; PMID 32514148
ADRA1B (Alpha-1B adrenergic receptor): listed by CellChatDB v2, OmniPath ligrecextra; Adrenaline signalling; non-protein signaling; PMID 29733063
ADRA1D (Alpha-1D adrenergic receptor): listed by CellChatDB v2, OmniPath ligrecextra; Adrenaline signalling; non-protein signaling; PMID 29733063
ADRA2A (Alpha-2A adrenergic receptor): listed by CellChatDB v2, OmniPath ligrecextra; Adrenaline signalling; non-protein signaling; PMID 29733063
ADRA2B (Alpha-2B adrenergic receptor): listed by CellChatDB v2, OmniPath ligrecextra; Adrenaline signalling; non-protein signaling; PMID 29733063
ADRA2C (Alpha-2C adrenergic receptor): listed by CellChatDB v2, OmniPath ligrecextra; Adrenaline signalling; non-protein signaling; PMID 29733063
ADRB1 (Beta-1 adrenergic receptor): listed by CellChatDB v2, OmniPath ligrecextra; Adrenaline signalling; non-protein signaling; PMID 29733063
ADRB2 (Beta-2 adrenergic receptor): listed by CellChatDB v2, OmniPath ligrecextra; Adrenaline signalling; non-protein signaling; PMID 29733063
ADRB3 (Beta-3 adrenergic receptor): listed by CellChatDB v2, OmniPath ligrecextra; Adrenaline signalling; non-protein signaling; PMID 29733063